SBML model, repository egonw/lipidmaps-wp-curation: WP5179

Publication: PMID 31132366, PMID 34563520, PMID 25947379, PMID 30625374, PMID 30790665

Biosynthesis and turnover of 1-deoxy-sphingoid bases (1-doexySLs). 1-Deoxysphingolipids differ structurally from canonical SLs as they lack the essential C1-OH group. Consequently, 1-deoxysphingolipids cannot be converted to complex sphingolipids and are not degraded over the canonical catabolic pathways. Further conversion of 1-deoxysphingosine is done by members of the CYP4A/F family. It is however not clear which specific genes are involved in these processes.


Species
- ATP: symbol species_0; initial 0; CHEBI:30616
- 1-deoxysphinganine: symbol species_1; initial 0; CHEBI:67106
- 1-deoxysphingosine-OH: symbol species_2; initial 0. InChiKey based on converting structural drawing from Carreira [31132366] Fig. 5, to SMILES.
- fc36c: symbol species_3; initial 0
- SGPP1: symbol species_4; initial 0; Ensembl ENSG00000126821
- CoA (26:0): symbol species_5; initial 0
- SPHK1: symbol species_6; initial 0; Ensembl ENSG00000176170
- 1-deoxysphingosine: symbol species_7; initial 0; cas 193222-34-3. InChI-Key which might be relevant (since CAS number does not provide linkouts): BPUUVXWJPCOCMG-ZWKOTPCHSA-N
- deb01: symbol species_8; initial 0
- CYP4A: symbol species_9; initial 0; EC 1.14.14.80
- CoA (24:1): symbol species_10; initial 0
- desaturases 
: symbol species_11; initial 0
- aaf55: symbol species_12; initial 0
- 1-deoxy-3-ketosphinganine: symbol species_13; initial 0; CHEBI:67176
- CYP4F: symbol species_14; initial 0; EC 1.14.14.94
- a7d35: symbol species_15; initial 0
- SGPP2: symbol species_16; initial 0; Ensembl ENSG00000163082
- SPHK2: symbol species_17; initial 0; Ensembl ENSG00000063176
- 1-deoxy-dihydroceramide: symbol species_18; initial 0; CHEBI:67111
- 1-deoxysphinganine-OH: symbol species_19; initial 0. InChiKey based on converting structural drawing from Carreira [31132366] Fig. 5, to SMILES.
- 1-deoxysphingadiene: symbol species_20; initial 0. InChiKey based on converting structural drawing from Carreira [31132366] Fig. 5, to SMILES.
- 1-deoxysphinganine-2OH: symbol species_21; initial 0. InChiKey based on converting structural drawing from Carreira [31132366] Fig. 5, to SMILES.
- SPTLC2: symbol species_22; initial 0; Ensembl ENSG00000100596
- Palmitoyl-CoA: symbol species_23; initial 0; CHEBI:15525
- H2O: symbol species_24; initial 0; CHEBI:15377
- ADP: symbol species_25; initial 0; CHEBI:456216
- 1-deoxyceramide
: symbol species_26; initial 0
- CoA (24:0)
: symbol species_27; initial 0
- KDSR: symbol species_28; initial 0; Ensembl ENSG00000119537
- CYP4A/F family : symbol species_29; initial 0
- ASAH1: symbol species_30; initial 0; Ensembl ENSG00000104763
- CoA (22:0): symbol species_31; initial 0
- sphingolipid metabolism 
pathway: symbol species_32; initial 0
- CoA (26:1): symbol species_33; initial 0
- CoA (20:0): symbol species_34; initial 0; CHEBI:15527
- L-alanine: symbol species_35; initial 0; CHEBI:16977
- SPTLC1: symbol species_36; initial 0; Ensembl ENSG00000090054
- CoA (18:0): symbol species_37; initial 0
- CoA (16:0): symbol species_38; initial 0

Reactions
1. id411f22f0 (biochemical reaction): Palmitoyl-CoA + L-alanine => 1-deoxy-3-ketosphinganine
   catalyst: deb01
2. ide2d620d0 (biochemical reaction): 1-deoxyceramide
 => 1-deoxysphingosine
   catalyst: ASAH1
3. ide2d717c8 (biochemical reaction): 1-deoxysphinganine => 1-deoxysphinganine-OH
4. idd80cfc2d (biochemical reaction): 1-deoxysphingosine => 1-deoxysphingadiene
   catalyst: CYP4A/F family 
5. id6e712221 (biochemical reaction): 1-deoxy-3-ketosphinganine => 1-deoxysphinganine
   catalyst: KDSR
6. id56eedd2c (biochemical reaction): 1-deoxysphinganine-OH => 1-deoxysphinganine-2OH
7. id20407cc8 (catalysis): sphingolipid metabolism 
pathway => fc36c
8. c8064 (biochemical reaction): 1-deoxysphinganine => 1-deoxysphingosine
9. id321e8798 (biochemical reaction): 1-deoxy-dihydroceramide + H2O => 1-deoxysphinganine
   catalyst: a7d35
10. id5f939074 (biochemical reaction): 1-deoxy-dihydroceramide => 1-deoxyceramide

   non-essential activator: desaturases 

11. id3a16b702 (biochemical reaction): 1-deoxysphinganine + ATP + fc36c => 1-deoxy-dihydroceramide + ADP
   catalyst: aaf55
12. iddde29758 (biochemical reaction): 1-deoxysphinganine-OH <=> 1-deoxysphingosine-OH
13. id2092b06c (biochemical reaction): 1-deoxysphingosine => 1-deoxysphinganine-OH